# Calcium channel alpha-2 delta blocker
KEGG drug group DG01574

## Class
Neuropsychiatric agent

## Members
Gabapentin
D00332  Gabapentin (JAN/USP/INN)  <JP/US>
D09539  Gabapentin enacarbil (JAN/USAN/INN)  <JP/US>
D02716  Pregabalin (JAN/USAN/INN)  <JP/US>
